Overcoming Mycobacterium tuberculosis through small molecule inhibitors to break down cell wall synthesis
Overcoming Mycobacterium tuberculosis through small molecule inhibitors to break down cell wall synthesis. Wenbin Kuang, et al. Acta Pharm Sin B. 2022 Aug;12(8):3201-3214. PMC9366312, F3

Mycolic acid biosynthesis pathway.

Possible Homo sapiens genes, matched automatically to the figure's text: INHA, ACY1, MMP13
